Pathway: phosphatidylinositol phosphate biosynthesis
Organism: Streptomyces avermitilis (strain ATCC 31267 / DSM 46492 / JCM 5070 / NBRC 14893 / NCIMB 12804 / NRRL 8165 / MA-4680)

Class: Phospholipid metabolism

Member: Phosphatidylinositol phosphate synthase, gene pgsA2 (SAV_6826), UniProt Q827U4, EC 2.7.8.-
  a CDP-1,2-diacyl-sn-glycerol + 1D-myo-inositol 3-phosphate = a 1,2-diacyl-sn-glycero-3-phospho-(1D-myo-inositol-3-phosphate) + CMP + H(+) [RHEA:60504] PMID:24269814
  1,2-di-(9Z-octadecenoyl)-sn-glycero-3-cytidine-5'-diphosphate + 1D-myo-inositol 3-phosphate = 1,2-di-(9Z-octadecenoyl)-sn-glycero-3-phospho-(1D-myo-inositol-3-phosphate) + CMP + H(+) [RHEA:61216] PMID:24269814
  Cofactors: Mg(2+)
  Location: Cell membrane; Multi-pass membrane protein
  Function: Catalyzes the conjugation of the 1'-hydroxyl group of D-myo-inositol-3-phosphate (also named L-myo-inositol-1-phosphate) with a lipid tail of cytidine diphosphate diacylglycerol (CDP-DAG), forming phosphatidylinositol phosphate (PIP) and CMP. PIP is a precursor of phosphatidylinositol (PI) which is an essential lipid required for cell wall formation.
  Evidence for the pathway: curator inference (PMID:24269814)
